Pathway figure: Calcium cycling proteins and heart failure: mechanisms and therapeutics
Paper: Calcium cycling proteins and heart failure: mechanisms and therapeutics. Andrew R. Marks. J Clin Invest. 2013 Jan 2;123(1):46-52. PMC3533269, Figure 3

Caption: (A) The RyR2 macromolecular complex includes four identical RyR2 subunits (numerals 1–4 indicate the four monomers). Each RyR2 subunit binds one calstabin2 (also known as FKBP12.6) as well as mAKAP, to which PKA catalytic and regulatory subunits and PDE4D3 are bound; PP2A and its targeting protein PR130; and PP1 and its targeting protein sphinophilin (accessory molecules are only shown for one of the four RyR2 subunits, except calstabin2, which is shown for all four RyR2 subunits). The β-adrenergic signaling pathway can activate PKA through the second messenger cAMP. (B) In HF, PKA hyperphosphorylation of Ser2809, due to reduced PDE4D3, PP1, and PP2A levels in the RyR2 macromolecular complex, depletes calstabin2 from the RyR2 channel complex. The functional effect of these changes in the macromolecular composition of RyR2 is a pathological increase in Ca2+-dependent activation of RyR2 and depletion of SR Ca2+ stores, as well as functional uncoupling of RyR2 from their neighboring channels. Ca2+ leak due to abnormal RyR2 channel openings may be prevented by treatment with β-blockers (BBs), which interfere with the upstream β-AR signaling pathway, or with Rycals, which selectively increase the binding affinity of calstabin2 to PKA-phosphorylated and oxidized RyR2.
